Reaction: 4-hydroxydebrisoquin [side 1] = 4-hydroxydebrisoquin [side 2]
Mass and charge balanced. Transport between compartments.
Compounds:
- 4-hydroxydebrisoquin (MNXM10135; chebi:63800), C10H13N3O, charge 0, SMILES N=C(N)N1CC2=C(C=CC=C2)C(O)C1

The same reaction in each source database:
- BiGG: 4hdebrisoquine c [cytosol] = 4hdebrisoquine c [extracellular]
- BiGG: 4hdebrisoquine c [model boundary] = 4hdebrisoquine c [extracellular]
- VMH: 4 hydroxy debrisoquine [extracellular] => 4 hydroxy debrisoquine [cytosol]

Names: Xenobiotic transport; 4 hydroxy debrisoquine exchange

Source identifiers: BiGG 4HDEBRISOQUINEte, BiGG EX_4hdebrisoquine_e, VMH 4HDEBRISOQUINEte
MetaNetX MNXR95014
